SF3A2 (Homo sapiens): relations recorded in Comparative Toxicogenomics Database
Gene-to-gene relations here were derived automatically, often by joining two papers through a shared chemical. They need not mean that one gene acts on the other.

SF3A2 has its state changed by ATOX1 [PMID 15359738, 32278528]; ATP7A [PMID 11350187, 14985339, 15359738, 15467011, 15923132, 21336677 and 5 more]; ATP7B [PMID 15359738, 16549536, 24368744, 24522273, 32278528]; CLDN3 [PMID 15359738, 23053666]; CLDN4 [PMID 15359738, 23053666]; MTHFR [PMID 15359738, 24583748]; OGA; SCO1 [PMID 15359738, 21563821]; SCO2 [PMID 15359738, 21563821, 23345593]; SELENBP1 [PMID 15359738, 23720494]; SLC31A1 [PMID 15359738, 25594011, 32278528]; SLC31A2 [PMID 15359738, 24522273]; SMIM1 [PMID 15359738, 23720494].
SF3A2 is affected by 2,2',4,4'-Tetrabromodiphenyl ether [PMID 31675489]; 3,3',5,5'-tetrabromobisphenol A [PMID 31675489]; Arsenic [PMID 32525701]; Copper; FR900359 [PMID 37730182]; N(alpha)-methyl-L-tryptophan [PMID 31054353]; Resveratrol [PMID 23557933]; Selenium [PMID 19244175]; Vitamin E [PMID 19244175]; all-trans-retinoic acid [PMID 33167477]; aristolochic acid A [PMID 33212167]; atrazine [PMID 22378314]; benzo[a]pyrene [PMID 27901495]; bisphenol A [PMID 31675489]; bisphenol F [PMID 34186270]; cadmium atom [PMID 35301059]; cobalt dichloride [PMID 19320972, 19376846]; cyclosporin A [PMID 20106945, 25562108]; decabromodiphenyl ether [PMID 31675489]; dicrotophos [PMID 28302478]; enzyme inhibitor [PMID 23301498]; hinokiflavone [PMID 28884683]; ivermectin [PMID 32959892]; quercetin [PMID 21632981]; ribonucleotide.
SF3A2 is affected by sodium arsenite [PMID 34032870]; tamoxifen [PMID 15590111]; thimerosal [PMID 27188386]; valproic acid [PMID 17292431, 23179753, 25979313, 29154799].